NCAPH: pathway-derived functional interactions
Reactome functional interaction network. Organism: Homo sapiens.

- NCAPH is acted on by [activation] AURKB.
- NCAPH is acted on by [catalysis] CCNB1, CCNB2, CDK1, CSNK2A1, CSNK2A2, CSNK2B.
- NCAPH is functionally linked, without direction, to [same complex] NCAPD2, NCAPG, SMC2, SMC4.